Pantothenate and CoA biosynthesis - Dolosigranulum pigrum in Dolosigranulum pigrum
Subsystem of iDPM21RW: Model of Dolosigranulum pigrum 83VPs KB5 (BioModels MODEL2012220003), a genome-scale metabolic model of Dolosigranulum pigrum. It holds 9 reactions and 7 genes.

reaction | equation | compartment | EC | gene rule | PMID
VALTA: Valine transaminase | 2-Oxoglutarate + L-Valine ⇌ 3-Methyl-2-oxobutanoate + L-Glutamate | cytosol | 2.6.1.42, 2.6.1.6 | WP_143333687.1 | -
MOHMT: 3-methyl-2-oxobutanoate hydroxymethyltransferase | 3-Methyl-2-oxobutanoate + H2O + 5,10-Methylenetetrahydrofolate → 2-Dehydropantoate + 5,6,7,8-Tetrahydrofolate | cytosol | 2.1.2.11 | - | -
DPR: 2-dehydropantoate 2-reductase | 2-Dehydropantoate + H+ + NADPH → NADP+ + (R)-Pantoate | cytosol | 1.1.1.169 | WP_112788615.1 | -
PANTS: Pantothenate synthase | Beta-Alanine + ATP + (R)-Pantoate → AMP + H+ + (R)-Pantothenate + Diphosphate | cytosol | 6.3.2.1 | - | -
PNTK: Pantothenate kinase | ATP + (R)-Pantothenate → D-4'-Phosphopantothenate + ADP + H+ | cytosol | 2.7.1.33 | WP_004636759.1 or WP_111973616.1 | -
PPNCL2: Phosphopantothenate-cysteine ligase | D-4'-Phosphopantothenate + CTP + L-Cysteine → N-((R)-4-Phosphopantothenoyl)-L-cysteine + CMP + H+ + Diphosphate | cytosol | 6.3.2.5 | WP_143333282.1 | -
PPCDC: Phosphopantothenoylcysteine decarboxylase | N-((R)-4-Phosphopantothenoyl)-L-cysteine + H+ → CO2 + Pantetheine 4'-phosphate | cytosol | 4.1.1.36 | WP_143333282.1 | -
PTPATi: Pantetheine-phosphate adenylyltransferase | ATP + H+ + Pantetheine 4'-phosphate → Dephospho-CoA + Diphosphate | cytosol | 2.7.7.3 | WP_143333578.1 | -
DPCOAK: Dephospho-CoA kinase | ATP + Dephospho-CoA → ADP + CoA + H+ | cytosol | 2.7.1.24 | WP_143333347.1 | -